A drug

Properties
  Formula: C39H69NO14. C18H36O2
  Exact mass: 1059.7433
  Mol weight: 1060.44

Efficacy
  Antibacterial, Protein biosynthesis inhibitor

Targets
  50S ribosomal subunit

Pathways of the targets
  Ribosome (ko03010)

Metabolism
  Enzyme: CYP3A

Interactions
  CYP inhibition: CYP3A
  Transporter inhibition: ABCB1

Class
  Antibacterial
  DG01551  Macrolide antibiotic
  DG01874  14-membered ring macrolide antibiotic
  Metabolizing enzyme substrate
  DG01633  CYP3A/CYP3A4 substrate
  Metabolizing enzyme inhibitor
  DG02852  CYP3A/CYP3A4 inhibitor
  Transporter inhibitor
  DG01622  ABCB1 inhibitor

The drug described above: Erythromycin acistrate (USAN)
KEGG drug D02523
Also called: Erasis (TN)

Classification
  Anatomical Therapeutic Chemical (ATC) classification > D DERMATOLOGICALS > D10 ANTI-ACNE PREPARATIONS > D10A ANTI-ACNE PREPARATIONS FOR TOPICAL USE > D10AF Antiinfectives for treatment of acne > D10AF02 Erythromycin
  Anatomical Therapeutic Chemical (ATC) classification > J ANTIINFECTIVES FOR SYSTEMIC USE > J01 ANTIBACTERIALS FOR SYSTEMIC USE > J01F MACROLIDES, LINCOSAMIDES AND STREPTOGRAMINS > J01FA Macrolides > J01FA01 Erythromycin
  Anatomical Therapeutic Chemical (ATC) classification > S SENSORY ORGANS > S01 OPHTHALMOLOGICALS > S01A ANTIINFECTIVES > S01AA Antibiotics > S01AA17 Erythromycin
  Drug groups > Antibacterial > DG01551  Macrolide antibiotic > DG01874  14-membered ring macrolide antibiotic > DG00436  Erythromycin
  Drug groups > Metabolizing enzyme substrate > DG01633  CYP3A/CYP3A4 substrate > DG00436  Erythromycin
  Drug groups > Metabolizing enzyme inhibitor > DG02852  CYP3A/CYP3A4 inhibitor > DG00436  Erythromycin
  Drug groups > Transporter inhibitor > DG01622  ABCB1 inhibitor > DG00436  Erythromycin
  Antimicrobials > Antibacterials > Protein biosynthesis inhibitor > Macrolide
  Drug metabolizing enzymes and transporters [br08309.html] > Drug metabolizing enzymes
  Drug metabolizing enzymes and transporters [br08309.html] > Drug transporters
  Prodrugs [br08324.html]

Comment
  Active form of prodrug: Erythromycin
  ATC code: D10AF02 J01FA01 S01AA17
  Chemical structure group: DG00436
  Product (DG00436): D00140<JP/US> D01361<JP/US> D02009<JP/US> D02184<JP>

Cross-references
  CAS: 96128-89-1
  PubChem: 17396697
  LigandBox: D02523
